POLQ (polymerase (DNA directed), theta)
Signalling relations curated in SPIKE. Organism: Homo sapiens.

Upstream: ATM regulates (effect not stated) POLQ by phosphorylation. Homolog of Mice gene Polq ID 77782 [Matsuoka 2007, PMID 17525332]
Downstream: POLQ activates (+) TLS [Yuasa 2006, PMID 16824193]
Interacts with: AP2S1 (IP) [PMID 17353931]; REV1 (IP) [PMID 15189446]